YPS3 (SGD:S000004111)
Organism: Saccharomyces cerevisiae S288C
Type: Gene Ontology causal activity model

Annotated activities:
- YPS3 has aspartic-type endopeptidase activity [sequence similarity: PMID 10191273]
- YPS3 acts in fungal-type cell wall organization [genetic interaction: PMID 16087741]
Other statements:
- YPS3 (located in plasma membrane) [direct assay: PMID 11016834]